pdcd4b (ZFIN:ZDB-GENE-030131-9847)
Organism: Danio rerio
Type: Gene Ontology causal activity model

Annotated activities:
- pdcd4b acts causally upstream of or within atrioventricular valve development [mutant phenotype: PMID 23578931]